Pathway: tRNA modification
Organism: Rhizobium meliloti (strain 1021) (Ensifer meliloti) (Sinorhizobium meliloti)

Class: tRNA modification

Member: tRNA-cytidine(32) 2-sulfurtransferase, gene ttcA (R01785), UniProt Q92PH1, EC 2.8.1.-
  cytidine(32) in tRNA + S-sulfanyl-L-cysteinyl-[cysteine desulfurase] + AH2 + ATP => 2-thiocytidine(32) in tRNA + L-cysteinyl-[cysteine desulfurase] + A + AMP + diphosphate + H(+) [RHEA:57048]
  Cofactors: Mg(2+), [4Fe-4S] cluster
  Location: Cytoplasm
  Function: Catalyzes the ATP-dependent 2-thiolation of cytidine in position 32 of tRNA, to form 2-thiocytidine (s(2)C32). The sulfur atoms are provided by the cysteine/cysteine desulfurase (IscS) system.
  Evidence for the pathway: by sequence model
